Target: egl-9 family hypoxia inducible factor 2
Class: enzyme
Family: Prolyl hydroxylases
Genes: human EGLN2; mouse Egln2; rat Egln2

Ligands:
1. Approved drug: roxadustat (inhibitor, inhibition; human; PMID 29712435)
2. Approved drug: vadadustat (inhibitor, inhibition; human; PMID 29712435)
3. compound 6ee [PMID: 22364528] (inhibitor, inhibition; pIC50 9.7; human; PMID 22364528)
4. desidustat (inhibitor, inhibition; human)
5. molidustat (inhibitor, inhibition; human; PMID 29712435)
6. SH-26 (binding; human; PROTAC degrader; PMID 42126822)